Pathway figure: Putative apoptosis mechanism induced by PTX-2 treatment
Paper: Pectenotoxin-2 from Marine Sponges: A Potential Anti-Cancer Agent—A Review. Gi-Young Kim, et al. Mar Drugs. 2011;9(11):2176-2187. PMC3229229, F3
Automatic matches of the figure's words to Homo sapiens gene names (unchecked): SP1, MYC, APCS, NFKB1, BAX

Caption: Putative apoptosis mechanism induced by PTX-2 treatment. PTX-2 induces apoptosis of cancer cells via increasing ROS generation, inactivation of the NF-kB signaling pathway and inhibition of telomerase activity.
